acetylspiramycin
Homo sapiens, Comparative Toxicogenomics Database, MeSH C033163

Acetylspiramycin results in increased expression of mRNA:
- FOS (PMID 32454074)

Acetylspiramycin results in increased expression of protein:
- FOS (PMID 32454074)

Effects on cell and tissue processes:
- acetylspiramycin results in decreased cellular metabolic process, in Liver, Cell Line (PMID 32454074)
